Chrd (MGI:MGI:1313268)
GO-CAM causal activity model. Organism: Mus musculus.

Annotated activities:
- Chrd has heparin binding [PMID 15381701]
- Chrd acts causally upstream of or within gastrulation with mouth forming second [PMID 12810603]
- Chrd acts causally upstream of or within pattern specification process (occurs in future forebrain) [PMID 12397106]
- Chrd acts causally upstream of or within osteoblast differentiation [PMID 15381701]
- Chrd acts causally upstream of or within forebrain development (results in development of future forebrain) [PMID 12397106]
- Chrd acts causally upstream of or within negative regulation of BMP signaling pathway [PMID 19850029]
- Chrd acts causally upstream of or within central nervous system development [PMID 10688202]
- Chrd acts causally upstream of or within negative regulation of osteoblast differentiation [PMID 15780974]
- Chrd acts causally upstream of or within skeletal system development [PMID 11784076]
- Chrd acts causally upstream of or within dorsal/ventral pattern formation [PMID 12810603]
- Chrd acts causally upstream of or within mesoderm formation (results in formation of anatomical entity embryo) [PMID 12810603]
- Chrd has protein binding; input Twsg1 [PMID 15381701]
- Chrd has syndecan binding [PMID 15381701]
Other statements:
- Chrd (located in extracellular region) [PMID 15780974]